Coenzyme A biosynthesis in Streptococcus gordonii (strain Challis / ATCC 35105 / BCRC 15272 / CH1 / DL1 / V288)

Class: Cofactor biosynthesis

Sub-pathway: CoA from (R)-pantothenate
Step 1 of 5: Pantothenate kinase, gene coaA (SGO_1077), UniProt A8AX56, EC 2.7.1.33
  (R)-pantothenate + ATP = (R)-4'-phosphopantothenate + ADP + H(+) [RHEA:16373]
  Location: Cytoplasm
  Evidence for the pathway: by sequence model
Step 4 of 5: Phosphopantetheine adenylyltransferase, gene coaD (SGO_0651), UniProt A8AVZ4, EC 2.7.7.3
  (R)-4'-phosphopantetheine + ATP + H(+) = 3'-dephospho-CoA + diphosphate [RHEA:19801]
  Cofactors: Mg(2+)
  Location: Cytoplasm
  Function: Reversibly transfers an adenylyl group from ATP to 4'-phosphopantetheine, yielding dephospho-CoA (dPCoA) and pyrophosphate.
  Evidence for the pathway: by sequence model
